BioModels MODEL3632127506: Jablonsky2008_kinetic_model_of_dimeric_PSII (part 9 of 15)

Publication: PMID 18845578

This is a kinetic model of the dimeric photosystem II (PSII).
The model has partially based on the earlier model used for simulation of the flash-induced period-four damped oscillation of oxygen evolution and chlorophyll fluorescence (Jablonsky J and Lazar D (2008) Biophys J, 94: 2725-2736 pubmedID: 18178650 ). For short description of reactions and initial concentrations, see the notes in the model file. For explanation of the value of the rate constants, see: Lazar D (2003) J. theor. Biol. 220:469-503 pubmedID: 12623282 ; Jablonsky J and Lazar D, 2008 Biophys J, 94: 2725-2736 pubmedID: 18178650 and Jablonsky, Susila and Lazar, 2008, DOI: 10.1093/bioinformatics/btn530 pubmedID: 18845578 ).
In this model the hypothetic cooperation in the water splitting is considered as the cross-backward-oxidation of the P680 (in the PSII which is already in the S2-state) by [YZoxS1] (in the PSII in which the S1-S2 transition is not finished). The cooperation (between compartment1 = 1st PSII and compartment2 = 2nd PSII) is the best explanation of the second turnover of PSII induced by short flashes which is available now. We concluded that the double turnover of the PSII induced by short flashes is caused either by the cooperation in the water splitting or our knowledge of the main pathway of the electron transport through the PSII is incomplete and besides D1-Y161, other cofactor which enables oxidation of the special chlorophyll pair (P680), e.g., L-Y34, must be considered.
The oxygen signal in the model is defined as a maximum of the sum of concentrations of the model forms in the iS3Yp-state (handled in MATLAB). This version of model cannot be used for simulation of the chlorophyll fluorescence because for simplicity the reactions behind the loss of excited state are not considered.
The meaning of the particular letters in the model is as follows: P – P680 (special chlorophyll pair), H – pheophytin, A – QA (the first quinone electron acceptor), B – QB (the second quinone electron acceptor), PQ – oxidized plastoquinone molecules in the PQ pool, PQH – reduced and protonated PQ molecules in the PQ pool, Y/Yp – reduced/oxidized state of tyrosine 161-D1, YD/YDox – reduced/oxidized state of tyrosine 160-D2, Sn (n = 0, 1, 2, 3) – the S-states of oxygen evolving complex (OEC), iSn (n = 0, 1, 2, 3) – the intermediate S-states of OEC.
All reactions describing electron transport through PSII entered into the model are assumed to be first order reactions with respect to one reactant and are defined as mass action reactions. Cooperation between photosystem II within dimer in the water splitting is described by the second order kinetics. This approach shows that the second order kinetics used for description of oxidation of the tyrosine D1-Y161 in the multi-units PSII model can be in this case justified.
two compartments => two photosystems II connected by cooperation in the water splitting
initial conditions:
S1=100%,
YDox=89%
PHABm = 0.25
PHAB = 0.75
list of reactions (compartments 1 and 2):
R1-R144 ... excitation
R145- R180... charge separation_open
R181- R216... charge separation_closed
R217-R324 ... charge stabilisation
R325-R360 ... recombination PpHm (P680+pheophytin-)
R361-R396... recombination PpAm (P680+QA-)
R397-R399 ... recombination S2Am (S2-state of OEC and QA-)
R400-R471 ... electron transfer from QA to QB
R472-R543 ... electron transfer from QA to QB-
R544-R687 ... exchange of double reduced QB by free plastoquinone molecule from the PQ pool
R688 ... Ox/red PQ and PQH
R689-R700 ... reduction of Pp by Yz in S0
R701-R712 ... reduction of Pp by Yz in S1
R713-R724 ... reduction of Pp by Yz in S2
R725-R736 ... reduction of Pp by Yz in S3
R737-R784 ... formation of the intermediated S-states iS0,1,2, 3
R785-R832 ... electron donation from OEC to YZox during the S0->S1, S1->S2, S2->S3, S3->S0 transitions (Kok cycle)
R833-R850 ... YD oxidation by S3/S2 state of OEC; YDox reduction by S0 state of OEC
R1701-R1750 ... cooperation between 1st and 2nd PSII

862. R12_1_2: iS3YpPHAB_1_2 [compartment_1_2] <=> iS3YpPeHAB_1_2 [compartment_1_2]
   rate = k1_862 * iS3YpPHAB_1_2 - k2_862 * iS3YpPeHAB_1_2
   with k1_862 = 1.2e+06, k2_862 = 5e+08
863. R13_1_2: S0YPHmAB_1_2 [compartment_1_2] <=> S0YPeHmAB_1_2 [compartment_1_2]
   rate = k1_863 * S0YPHmAB_1_2 - k2_863 * S0YPeHmAB_1_2
   with k1_863 = 1.2e+06, k2_863 = 5e+08
864. R14_1_2: S0YpPHmAB_1_2 [compartment_1_2] <=> S0YpPeHmAB_1_2 [compartment_1_2]
   rate = k1_864 * S0YpPHmAB_1_2 - k2_864 * S0YpPeHmAB_1_2
   with k1_864 = 1.2e+06, k2_864 = 5e+08
865. R15_1_2: iS0YpPHmAB_1_2 [compartment_1_2] <=> iS0YpPeHmAB_1_2 [compartment_1_2]
   rate = k1_865 * iS0YpPHmAB_1_2 - k2_865 * iS0YpPeHmAB_1_2
   with k1_865 = 1.2e+06, k2_865 = 5e+08
866. R16_1_2: S1YPHmAB_1_2 [compartment_1_2] <=> S1YPeHmAB_1_2 [compartment_1_2]
   rate = k1_866 * S1YPHmAB_1_2 - k2_866 * S1YPeHmAB_1_2
   with k1_866 = 1.2e+06, k2_866 = 5e+08
867. R17_1_2: S1YpPHmAB_1_2 [compartment_1_2] <=> S1YpPeHmAB_1_2 [compartment_1_2]
   rate = k1_867 * S1YpPHmAB_1_2 - k2_867 * S1YpPeHmAB_1_2
   with k1_867 = 1.2e+06, k2_867 = 5e+08
868. R18_1_2: iS1YpPHmAB_1_2 [compartment_1_2] <=> iS1YpPeHmAB_1_2 [compartment_1_2]
   rate = k1_868 * iS1YpPHmAB_1_2 - k2_868 * iS1YpPeHmAB_1_2
   with k1_868 = 1.2e+06, k2_868 = 5e+08
869. R19_1_2: S2YPHmAB_1_2 [compartment_1_2] <=> S2YPeHmAB_1_2 [compartment_1_2]
   rate = k1_869 * S2YPHmAB_1_2 - k2_869 * S2YPeHmAB_1_2
   with k1_869 = 1.2e+06, k2_869 = 5e+08
870. R20_1_2: S2YpPHmAB_1_2 [compartment_1_2] <=> S2YpPeHmAB_1_2 [compartment_1_2]
   rate = k1_870 * S2YpPHmAB_1_2 - k2_870 * S2YpPeHmAB_1_2
   with k1_870 = 1.2e+06, k2_870 = 5e+08
871. R21_1_2: iS2YpPHmAB_1_2 [compartment_1_2] <=> iS2YpPeHmAB_1_2 [compartment_1_2]
   rate = k1_871 * iS2YpPHmAB_1_2 - k2_871 * iS2YpPeHmAB_1_2
   with k1_871 = 1.2e+06, k2_871 = 5e+08
872. R22_1_2: S3YPHmAB_1_2 [compartment_1_2] <=> S3YPeHmAB_1_2 [compartment_1_2]
   rate = k1_872 * S3YPHmAB_1_2 - k2_872 * S3YPeHmAB_1_2
   with k1_872 = 1.2e+06, k2_872 = 5e+08
873. R23_1_2: S3YpPHmAB_1_2 [compartment_1_2] <=> S3YpPeHmAB_1_2 [compartment_1_2]
   rate = k1_873 * S3YpPHmAB_1_2 - k2_873 * S3YpPeHmAB_1_2
   with k1_873 = 1.2e+06, k2_873 = 5e+08
874. R24_1_2: iS3YpPHmAB_1_2 [compartment_1_2] <=> iS3YpPeHmAB_1_2 [compartment_1_2]
   rate = k1_874 * iS3YpPHmAB_1_2 - k2_874 * iS3YpPeHmAB_1_2
   with k1_874 = 1.2e+06, k2_874 = 5e+08
875. R25_1_2: S0YPHAmB_1_2 [compartment_1_2] <=> S0YPeHAmB_1_2 [compartment_1_2]
   rate = k1_875 * S0YPHAmB_1_2 - k2_875 * S0YPeHAmB_1_2
   with k1_875 = 1.2e+06, k2_875 = 5e+08
876. R26_1_2: S0YpPHAmB_1_2 [compartment_1_2] <=> S0YpPeHAmB_1_2 [compartment_1_2]
   rate = k1_876 * S0YpPHAmB_1_2 - k2_876 * S0YpPeHAmB_1_2
   with k1_876 = 1.2e+06, k2_876 = 5e+08
877. R27_1_2: iS0YpPHAmB_1_2 [compartment_1_2] <=> iS0YpPeHAmB_1_2 [compartment_1_2]
   rate = k1_877 * iS0YpPHAmB_1_2 - k2_877 * iS0YpPeHAmB_1_2
   with k1_877 = 1.2e+06, k2_877 = 5e+08
878. R28_1_2: S1YPHAmB_1_2 [compartment_1_2] <=> S1YPeHAmB_1_2 [compartment_1_2]
   rate = k1_878 * S1YPHAmB_1_2 - k2_878 * S1YPeHAmB_1_2
   with k1_878 = 1.2e+06, k2_878 = 5e+08
879. R29_1_2: S1YpPHAmB_1_2 [compartment_1_2] <=> S1YpPeHAmB_1_2 [compartment_1_2]
   rate = k1_879 * S1YpPHAmB_1_2 - k2_879 * S1YpPeHAmB_1_2
   with k1_879 = 1.2e+06, k2_879 = 5e+08
880. R30_1_2: iS1YpPHAmB_1_2 [compartment_1_2] <=> iS1YpPeHAmB_1_2 [compartment_1_2]
   rate = k1_880 * iS1YpPHAmB_1_2 - k2_880 * iS1YpPeHAmB_1_2
   with k1_880 = 1.2e+06, k2_880 = 5e+08
881. R31_1_2: S2YPHAmB_1_2 [compartment_1_2] <=> S2YPeHAmB_1_2 [compartment_1_2]
   rate = k1_881 * S2YPHAmB_1_2 - k2_881 * S2YPeHAmB_1_2
   with k1_881 = 1.2e+06, k2_881 = 5e+08
882. R32_1_2: S2YpPHAmB_1_2 [compartment_1_2] <=> S2YpPeHAmB_1_2 [compartment_1_2]
   rate = k1_882 * S2YpPHAmB_1_2 - k2_882 * S2YpPeHAmB_1_2
   with k1_882 = 1.2e+06, k2_882 = 5e+08
883. R33_1_2: iS2YpPHAmB_1_2 [compartment_1_2] <=> iS2YpPeHAmB_1_2 [compartment_1_2]
   rate = k1_883 * iS2YpPHAmB_1_2 - k2_883 * iS2YpPeHAmB_1_2
   with k1_883 = 1.2e+06, k2_883 = 5e+08
884. R34_1_2: S3YPHAmB_1_2 [compartment_1_2] <=> S3YPeHAmB_1_2 [compartment_1_2]
   rate = k1_884 * S3YPHAmB_1_2 - k2_884 * S3YPeHAmB_1_2
   with k1_884 = 1.2e+06, k2_884 = 5e+08
885. R35_1_2: S3YpPHAmB_1_2 [compartment_1_2] <=> S3YpPeHAmB_1_2 [compartment_1_2]
   rate = k1_885 * S3YpPHAmB_1_2 - k2_885 * S3YpPeHAmB_1_2
   with k1_885 = 1.2e+06, k2_885 = 5e+08
886. R36_1_2: iS3YpPHAmB_1_2 [compartment_1_2] <=> iS3YpPeHAmB_1_2 [compartment_1_2]
   rate = k1_886 * iS3YpPHAmB_1_2 - k2_886 * iS3YpPeHAmB_1_2
   with k1_886 = 1.2e+06, k2_886 = 5e+08
887. R37_1_2: S0YPHmAmB_1_2 [compartment_1_2] <=> S0YPeHmAmB_1_2 [compartment_1_2]
   rate = k1_887 * S0YPHmAmB_1_2 - k2_887 * S0YPeHmAmB_1_2
   with k1_887 = 1.2e+06, k2_887 = 5e+08
888. R38_1_2: S0YpPHmAmB_1_2 [compartment_1_2] <=> S0YpPeHmAmB_1_2 [compartment_1_2]
   rate = k1_888 * S0YpPHmAmB_1_2 - k2_888 * S0YpPeHmAmB_1_2
   with k1_888 = 1.2e+06, k2_888 = 5e+08
889. R39_1_2: iS0YpPHmAmB_1_2 [compartment_1_2] <=> iS0YpPeHmAmB_1_2 [compartment_1_2]
   rate = k1_889 * iS0YpPHmAmB_1_2 - k2_889 * iS0YpPeHmAmB_1_2
   with k1_889 = 1.2e+06, k2_889 = 5e+08
890. R40_1_2: S1YPHmAmB_1_2 [compartment_1_2] <=> S1YPeHmAmB_1_2 [compartment_1_2]
   rate = k1_890 * S1YPHmAmB_1_2 - k2_890 * S1YPeHmAmB_1_2
   with k1_890 = 1.2e+06, k2_890 = 5e+08
891. R41_1_2: S1YpPHmAmB_1_2 [compartment_1_2] <=> S1YpPeHmAmB_1_2 [compartment_1_2]
   rate = k1_891 * S1YpPHmAmB_1_2 - k2_891 * S1YpPeHmAmB_1_2
   with k1_891 = 1.2e+06, k2_891 = 5e+08
892. R42_1_2: iS1YpPHmAmB_1_2 [compartment_1_2] <=> iS1YpPeHmAmB_1_2 [compartment_1_2]
   rate = k1_892 * iS1YpPHmAmB_1_2 - k2_892 * iS1YpPeHmAmB_1_2
   with k1_892 = 1.2e+06, k2_892 = 5e+08
893. R43_1_2: S2YPHmAmB_1_2 [compartment_1_2] <=> S2YPeHmAmB_1_2 [compartment_1_2]
   rate = k1_893 * S2YPHmAmB_1_2 - k2_893 * S2YPeHmAmB_1_2
   with k1_893 = 1.2e+06, k2_893 = 5e+08
894. R44_1_2: S2YpPHmAmB_1_2 [compartment_1_2] <=> S2YpPeHmAmB_1_2 [compartment_1_2]
   rate = k1_894 * S2YpPHmAmB_1_2 - k2_894 * S2YpPeHmAmB_1_2
   with k1_894 = 1.2e+06, k2_894 = 5e+08
895. R45_1_2: iS2YpPHmAmB_1_2 [compartment_1_2] <=> iS2YpPeHmAmB_1_2 [compartment_1_2]
   rate = k1_895 * iS2YpPHmAmB_1_2 - k2_895 * iS2YpPeHmAmB_1_2
   with k1_895 = 1.2e+06, k2_895 = 5e+08
896. R46_1_2: S3YPHmAmB_1_2 [compartment_1_2] <=> S3YPeHmAmB_1_2 [compartment_1_2]
   rate = k1_896 * S3YPHmAmB_1_2 - k2_896 * S3YPeHmAmB_1_2
   with k1_896 = 1.2e+06, k2_896 = 5e+08
897. R47_1_2: S3YpPHmAmB_1_2 [compartment_1_2] <=> S3YpPeHmAmB_1_2 [compartment_1_2]
   rate = k1_897 * S3YpPHmAmB_1_2 - k2_897 * S3YpPeHmAmB_1_2
   with k1_897 = 1.2e+06, k2_897 = 5e+08
898. R48_1_2: iS3YpPHmAmB_1_2 [compartment_1_2] <=> iS3YpPeHmAmB_1_2 [compartment_1_2]
   rate = k1_898 * iS3YpPHmAmB_1_2 - k2_898 * iS3YpPeHmAmB_1_2
   with k1_898 = 1.2e+06, k2_898 = 5e+08
899. R49_1_2: S0YPHmABm_1_2 [compartment_1_2] <=> S0YPeHmABm_1_2 [compartment_1_2]
   rate = k1_899 * S0YPHmABm_1_2 - k2_899 * S0YPeHmABm_1_2
   with k1_899 = 1.2e+06, k2_899 = 5e+08
900. R50_1_2: S0YpPHmABm_1_2 [compartment_1_2] <=> S0YpPeHmABm_1_2 [compartment_1_2]
   rate = k1_900 * S0YpPHmABm_1_2 - k2_900 * S0YpPeHmABm_1_2
   with k1_900 = 1.2e+06, k2_900 = 5e+08
901. R51_1_2: iS0YpPHmABm_1_2 [compartment_1_2] <=> iS0YpPeHmABm_1_2 [compartment_1_2]
   rate = k1_901 * iS0YpPHmABm_1_2 - k2_901 * iS0YpPeHmABm_1_2
   with k1_901 = 1.2e+06, k2_901 = 5e+08
902. R52_1_2: S1YPHmABm_1_2 [compartment_1_2] <=> S1YPeHmABm_1_2 [compartment_1_2]
   rate = k1_902 * S1YPHmABm_1_2 - k2_902 * S1YPeHmABm_1_2
   with k1_902 = 1.2e+06, k2_902 = 5e+08
903. R53_1_2: S1YpPHmABm_1_2 [compartment_1_2] <=> S1YpPeHmABm_1_2 [compartment_1_2]
   rate = k1_903 * S1YpPHmABm_1_2 - k2_903 * S1YpPeHmABm_1_2
   with k1_903 = 1.2e+06, k2_903 = 5e+08
904. R54_1_2: iS1YpPHmABm_1_2 [compartment_1_2] <=> iS1YpPeHmABm_1_2 [compartment_1_2]
   rate = k1_904 * iS1YpPHmABm_1_2 - k2_904 * iS1YpPeHmABm_1_2
   with k1_904 = 1.2e+06, k2_904 = 5e+08
905. R55_1_2: S2YPHmABm_1_2 [compartment_1_2] <=> S2YPeHmABm_1_2 [compartment_1_2]
   rate = k1_905 * S2YPHmABm_1_2 - k2_905 * S2YPeHmABm_1_2
   with k1_905 = 1.2e+06, k2_905 = 5e+08
906. R56_1_2: S2YpPHmABm_1_2 [compartment_1_2] <=> S2YpPeHmABm_1_2 [compartment_1_2]
   rate = k1_906 * S2YpPHmABm_1_2 - k2_906 * S2YpPeHmABm_1_2
   with k1_906 = 1.2e+06, k2_906 = 5e+08
907. R57_1_2: iS2YpPHmABm_1_2 [compartment_1_2] <=> iS2YpPeHmABm_1_2 [compartment_1_2]
   rate = k1_907 * iS2YpPHmABm_1_2 - k2_907 * iS2YpPeHmABm_1_2
   with k1_907 = 1.2e+06, k2_907 = 5e+08
908. R58_1_2: S3YPHmABm_1_2 [compartment_1_2] <=> S3YPeHmABm_1_2 [compartment_1_2]
   rate = k1_908 * S3YPHmABm_1_2 - k2_908 * S3YPeHmABm_1_2
   with k1_908 = 1.2e+06, k2_908 = 5e+08
909. R59_1_2: S3YpPHmABm_1_2 [compartment_1_2] <=> S3YpPeHmABm_1_2 [compartment_1_2]
   rate = k1_909 * S3YpPHmABm_1_2 - k2_909 * S3YpPeHmABm_1_2
   with k1_909 = 1.2e+06, k2_909 = 5e+08
910. R60_1_2: iS3YpPHmABm_1_2 [compartment_1_2] <=> iS3YpPeHmABm_1_2 [compartment_1_2]
   rate = k1_910 * iS3YpPHmABm_1_2 - k2_910 * iS3YpPeHmABm_1_2
   with k1_910 = 1.2e+06, k2_910 = 5e+08
911. R61_1_2: S0YPHAmBm_1_2 [compartment_1_2] <=> S0YPeHAmBm_1_2 [compartment_1_2]
   rate = k1_911 * S0YPHAmBm_1_2 - k2_911 * S0YPeHAmBm_1_2
   with k1_911 = 1.2e+06, k2_911 = 5e+08
912. R62_1_2: S0YpPHAmBm_1_2 [compartment_1_2] <=> S0YpPeHAmBm_1_2 [compartment_1_2]
   rate = k1_912 * S0YpPHAmBm_1_2 - k2_912 * S0YpPeHAmBm_1_2
   with k1_912 = 1.2e+06, k2_912 = 5e+08
913. R63_1_2: iS0YpPHAmBm_1_2 [compartment_1_2] <=> iS0YpPeHAmBm_1_2 [compartment_1_2]
   rate = k1_913 * iS0YpPHAmBm_1_2 - k2_913 * iS0YpPeHAmBm_1_2
   with k1_913 = 1.2e+06, k2_913 = 5e+08
914. R64_1_2: S1YPHAmBm_1_2 [compartment_1_2] <=> S1YPeHAmBm_1_2 [compartment_1_2]
   rate = k1_914 * S1YPHAmBm_1_2 - k2_914 * S1YPeHAmBm_1_2
   with k1_914 = 1.2e+06, k2_914 = 5e+08
915. R65_1_2: S1YpPHAmBm_1_2 [compartment_1_2] <=> S1YpPeHAmBm_1_2 [compartment_1_2]
   rate = k1_915 * S1YpPHAmBm_1_2 - k2_915 * S1YpPeHAmBm_1_2
   with k1_915 = 1.2e+06, k2_915 = 5e+08
916. R66_1_2: iS1YpPHAmBm_1_2 [compartment_1_2] <=> iS1YpPeHAmBm_1_2 [compartment_1_2]
   rate = k1_916 * iS1YpPHAmBm_1_2 - k2_916 * iS1YpPeHAmBm_1_2
   with k1_916 = 1.2e+06, k2_916 = 5e+08
917. R67_1_2: S2YPHAmBm_1_2 [compartment_1_2] <=> S2YPeHAmBm_1_2 [compartment_1_2]
   rate = k1_917 * S2YPHAmBm_1_2 - k2_917 * S2YPeHAmBm_1_2
   with k1_917 = 1.2e+06, k2_917 = 5e+08
918. R68_1_2: S2YpPHAmBm_1_2 [compartment_1_2] <=> S2YpPeHAmBm_1_2 [compartment_1_2]
   rate = k1_918 * S2YpPHAmBm_1_2 - k2_918 * S2YpPeHAmBm_1_2
   with k1_918 = 1.2e+06, k2_918 = 5e+08
919. R69_1_2: iS2YpPHAmBm_1_2 [compartment_1_2] <=> iS2YpPeHAmBm_1_2 [compartment_1_2]
   rate = k1_919 * iS2YpPHAmBm_1_2 - k2_919 * iS2YpPeHAmBm_1_2
   with k1_919 = 1.2e+06, k2_919 = 5e+08
920. R70_1_2: S3YPHAmBm_1_2 [compartment_1_2] <=> S3YPeHAmBm_1_2 [compartment_1_2]
   rate = k1_920 * S3YPHAmBm_1_2 - k2_920 * S3YPeHAmBm_1_2
   with k1_920 = 1.2e+06, k2_920 = 5e+08
921. R71_1_2: S3YpPHAmBm_1_2 [compartment_1_2] <=> S3YpPeHAmBm_1_2 [compartment_1_2]
   rate = k1_921 * S3YpPHAmBm_1_2 - k2_921 * S3YpPeHAmBm_1_2
   with k1_921 = 1.2e+06, k2_921 = 5e+08
922. R72_1_2: iS3YpPHAmBm_1_2 [compartment_1_2] <=> iS3YpPeHAmBm_1_2 [compartment_1_2]
   rate = k1_922 * iS3YpPHAmBm_1_2 - k2_922 * iS3YpPeHAmBm_1_2
   with k1_922 = 1.2e+06, k2_922 = 5e+08
923. R73_1_2: S0YPHABmm_1_2 [compartment_1_2] <=> S0YPeHABmm_1_2 [compartment_1_2]
   rate = k1_923 * S0YPHABmm_1_2 - k2_923 * S0YPeHABmm_1_2
   with k1_923 = 1.2e+06, k2_923 = 5e+08
924. R74_1_2: S0YpPHABmm_1_2 [compartment_1_2] <=> S0YpPeHABmm_1_2 [compartment_1_2]
   rate = k1_924 * S0YpPHABmm_1_2 - k2_924 * S0YpPeHABmm_1_2
   with k1_924 = 1.2e+06, k2_924 = 5e+08
925. R75_1_2: iS0YpPHABmm_1_2 [compartment_1_2] <=> iS0YpPeHABmm_1_2 [compartment_1_2]
   rate = k1_925 * iS0YpPHABmm_1_2 - k2_925 * iS0YpPeHABmm_1_2
   with k1_925 = 1.2e+06, k2_925 = 5e+08
926. R76_1_2: S1YPHABmm_1_2 [compartment_1_2] <=> S1YPeHABmm_1_2 [compartment_1_2]
   rate = k1_926 * S1YPHABmm_1_2 - k2_926 * S1YPeHABmm_1_2
   with k1_926 = 1.2e+06, k2_926 = 5e+08
927. R77_1_2: S1YpPHABmm_1_2 [compartment_1_2] <=> S1YpPeHABmm_1_2 [compartment_1_2]
   rate = k1_927 * S1YpPHABmm_1_2 - k2_927 * S1YpPeHABmm_1_2
   with k1_927 = 1.2e+06, k2_927 = 5e+08
928. R78_1_2: iS1YpPHABmm_1_2 [compartment_1_2] <=> iS1YpPeHABmm_1_2 [compartment_1_2]
   rate = k1_928 * iS1YpPHABmm_1_2 - k2_928 * iS1YpPeHABmm_1_2
   with k1_928 = 1.2e+06, k2_928 = 5e+08
929. R79_1_2: S2YPHABmm_1_2 [compartment_1_2] <=> S2YPeHABmm_1_2 [compartment_1_2]
   rate = k1_929 * S2YPHABmm_1_2 - k2_929 * S2YPeHABmm_1_2
   with k1_929 = 1.2e+06, k2_929 = 5e+08
930. R80_1_2: S2YpPHABmm_1_2 [compartment_1_2] <=> S2YpPeHABmm_1_2 [compartment_1_2]
   rate = k1_930 * S2YpPHABmm_1_2 - k2_930 * S2YpPeHABmm_1_2
   with k1_930 = 1.2e+06, k2_930 = 5e+08
931. R81_1_2: iS2YpPHABmm_1_2 [compartment_1_2] <=> iS2YpPeHABmm_1_2 [compartment_1_2]
   rate = k1_931 * iS2YpPHABmm_1_2 - k2_931 * iS2YpPeHABmm_1_2
   with k1_931 = 1.2e+06, k2_931 = 5e+08
932. R82_1_2: S3YPHABmm_1_2 [compartment_1_2] <=> S3YPeHABmm_1_2 [compartment_1_2]
   rate = k1_932 * S3YPHABmm_1_2 - k2_932 * S3YPeHABmm_1_2
   with k1_932 = 1.2e+06, k2_932 = 5e+08
933. R83_1_2: S3YpPHABmm_1_2 [compartment_1_2] <=> S3YpPeHABmm_1_2 [compartment_1_2]
   rate = k1_933 * S3YpPHABmm_1_2 - k2_933 * S3YpPeHABmm_1_2
   with k1_933 = 1.2e+06, k2_933 = 5e+08
934. R84_1_2: iS3YpPHABmm_1_2 [compartment_1_2] <=> iS3YpPeHABmm_1_2 [compartment_1_2]
   rate = k1_934 * iS3YpPHABmm_1_2 - k2_934 * iS3YpPeHABmm_1_2
   with k1_934 = 1.2e+06, k2_934 = 5e+08
935. R85_1_2: S0YPHmAmBm_1_2 [compartment_1_2] <=> S0YPeHmAmBm_1_2 [compartment_1_2]
   rate = k1_935 * S0YPHmAmBm_1_2 - k2_935 * S0YPeHmAmBm_1_2
   with k1_935 = 1.2e+06, k2_935 = 5e+08
936. R86_1_2: S0YpPHmAmBm_1_2 [compartment_1_2] <=> S0YpPeHmAmBm_1_2 [compartment_1_2]
   rate = k1_936 * S0YpPHmAmBm_1_2 - k2_936 * S0YpPeHmAmBm_1_2
   with k1_936 = 1.2e+06, k2_936 = 5e+08
937. R87_1_2: iS0YpPHmAmBm_1_2 [compartment_1_2] <=> iS0YpPeHmAmBm_1_2 [compartment_1_2]
   rate = k1_937 * iS0YpPHmAmBm_1_2 - k2_937 * iS0YpPeHmAmBm_1_2
   with k1_937 = 1.2e+06, k2_937 = 5e+08
938. R88_1_2: S1YPHmAmBm_1_2 [compartment_1_2] <=> S1YPeHmAmBm_1_2 [compartment_1_2]
   rate = k1_938 * S1YPHmAmBm_1_2 - k2_938 * S1YPeHmAmBm_1_2
   with k1_938 = 1.2e+06, k2_938 = 5e+08
939. R89_1_2: S1YpPHmAmBm_1_2 [compartment_1_2] <=> S1YpPeHmAmBm_1_2 [compartment_1_2]
   rate = k1_939 * S1YpPHmAmBm_1_2 - k2_939 * S1YpPeHmAmBm_1_2
   with k1_939 = 1.2e+06, k2_939 = 5e+08
940. R90_1_2: iS1YpPHmAmBm_1_2 [compartment_1_2] <=> iS1YpPeHmAmBm_1_2 [compartment_1_2]
   rate = k1_940 * iS1YpPHmAmBm_1_2 - k2_940 * iS1YpPeHmAmBm_1_2
   with k1_940 = 1.2e+06, k2_940 = 5e+08
941. R91_1_2: S2YPHmAmBm_1_2 [compartment_1_2] <=> S2YPeHmAmBm_1_2 [compartment_1_2]
   rate = k1_941 * S2YPHmAmBm_1_2 - k2_941 * S2YPeHmAmBm_1_2
   with k1_941 = 1.2e+06, k2_941 = 5e+08
942. R92_1_2: S2YpPHmAmBm_1_2 [compartment_1_2] <=> S2YpPeHmAmBm_1_2 [compartment_1_2]
   rate = k1_942 * S2YpPHmAmBm_1_2 - k2_942 * S2YpPeHmAmBm_1_2
   with k1_942 = 1.2e+06, k2_942 = 5e+08
943. R93_1_2: iS2YpPHmAmBm_1_2 [compartment_1_2] <=> iS2YpPeHmAmBm_1_2 [compartment_1_2]
   rate = k1_943 * iS2YpPHmAmBm_1_2 - k2_943 * iS2YpPeHmAmBm_1_2
   with k1_943 = 1.2e+06, k2_943 = 5e+08
944. R94_1_2: S3YPHmAmBm_1_2 [compartment_1_2] <=> S3YPeHmAmBm_1_2 [compartment_1_2]
   rate = k1_944 * S3YPHmAmBm_1_2 - k2_944 * S3YPeHmAmBm_1_2
   with k1_944 = 1.2e+06, k2_944 = 5e+08
945. R95_1_2: S3YpPHmAmBm_1_2 [compartment_1_2] <=> S3YpPeHmAmBm_1_2 [compartment_1_2]
   rate = k1_945 * S3YpPHmAmBm_1_2 - k2_945 * S3YpPeHmAmBm_1_2
   with k1_945 = 1.2e+06, k2_945 = 5e+08
946. R96_1_2: iS3YpPHmAmBm_1_2 [compartment_1_2] <=> iS3YpPeHmAmBm_1_2 [compartment_1_2]
   rate = k1_946 * iS3YpPHmAmBm_1_2 - k2_946 * iS3YpPeHmAmBm_1_2
   with k1_946 = 1.2e+06, k2_946 = 5e+08
947. R97_1_2: S0YPHmABmm_1_2 [compartment_1_2] <=> S0YPeHmABmm_1_2 [compartment_1_2]
   rate = k1_947 * S0YPHmABmm_1_2 - k2_947 * S0YPeHmABmm_1_2
   with k1_947 = 1.2e+06, k2_947 = 5e+08
948. R98_1_2: S0YpPHmABmm_1_2 [compartment_1_2] <=> S0YpPeHmABmm_1_2 [compartment_1_2]
   rate = k1_948 * S0YpPHmABmm_1_2 - k2_948 * S0YpPeHmABmm_1_2
   with k1_948 = 1.2e+06, k2_948 = 5e+08
949. R99_1_2: iS0YpPHmABmm_1_2 [compartment_1_2] <=> iS0YpPeHmABmm_1_2 [compartment_1_2]
   rate = k1_949 * iS0YpPHmABmm_1_2 - k2_949 * iS0YpPeHmABmm_1_2
   with k1_949 = 1.2e+06, k2_949 = 5e+08
950. R100_1_2: S1YPHmABmm_1_2 [compartment_1_2] <=> S1YPeHmABmm_1_2 [compartment_1_2]
   rate = k1_950 * S1YPHmABmm_1_2 - k2_950 * S1YPeHmABmm_1_2
   with k1_950 = 1.2e+06, k2_950 = 5e+08
951. R101_1_2: S1YpPHmABmm_1_2 [compartment_1_2] <=> S1YpPeHmABmm_1_2 [compartment_1_2]
   rate = k1_951 * S1YpPHmABmm_1_2 - k2_951 * S1YpPeHmABmm_1_2
   with k1_951 = 1.2e+06, k2_951 = 5e+08
952. R102_1_2: iS1YpPHmABmm_1_2 [compartment_1_2] <=> iS1YpPeHmABmm_1_2 [compartment_1_2]
   rate = k1_952 * iS1YpPHmABmm_1_2 - k2_952 * iS1YpPeHmABmm_1_2
   with k1_952 = 1.2e+06, k2_952 = 5e+08
953. R103_1_2: S2YPHmABmm_1_2 [compartment_1_2] <=> S2YPeHmABmm_1_2 [compartment_1_2]
   rate = k1_953 * S2YPHmABmm_1_2 - k2_953 * S2YPeHmABmm_1_2
   with k1_953 = 1.2e+06, k2_953 = 5e+08
954. R104_1_2: S2YpPHmABmm_1_2 [compartment_1_2] <=> S2YpPeHmABmm_1_2 [compartment_1_2]
   rate = k1_954 * S2YpPHmABmm_1_2 - k2_954 * S2YpPeHmABmm_1_2
   with k1_954 = 1.2e+06, k2_954 = 5e+08
955. R105_1_2: iS2YpPHmABmm_1_2 [compartment_1_2] <=> iS2YpPeHmABmm_1_2 [compartment_1_2]
   rate = k1_955 * iS2YpPHmABmm_1_2 - k2_955 * iS2YpPeHmABmm_1_2
   with k1_955 = 1.2e+06, k2_955 = 5e+08
956. R106_1_2: S3YPHmABmm_1_2 [compartment_1_2] <=> S3YPeHmABmm_1_2 [compartment_1_2]
   rate = k1_956 * S3YPHmABmm_1_2 - k2_956 * S3YPeHmABmm_1_2
   with k1_956 = 1.2e+06, k2_956 = 5e+08
957. R107_1_2: S3YpPHmABmm_1_2 [compartment_1_2] <=> S3YpPeHmABmm_1_2 [compartment_1_2]
   rate = k1_957 * S3YpPHmABmm_1_2 - k2_957 * S3YpPeHmABmm_1_2
   with k1_957 = 1.2e+06, k2_957 = 5e+08
958. R108_1_2: iS3YpPHmABmm_1_2 [compartment_1_2] <=> iS3YpPeHmABmm_1_2 [compartment_1_2]
   rate = k1_958 * iS3YpPHmABmm_1_2 - k2_958 * iS3YpPeHmABmm_1_2
   with k1_958 = 1.2e+06, k2_958 = 5e+08
959. R109_1_2: S0YPHAmBmm_1_2 [compartment_1_2] <=> S0YPeHAmBmm_1_2 [compartment_1_2]
   rate = k1_959 * S0YPHAmBmm_1_2 - k2_959 * S0YPeHAmBmm_1_2
   with k1_959 = 1.2e+06, k2_959 = 5e+08
960. R110_1_2: S0YpPHAmBmm_1_2 [compartment_1_2] <=> S0YpPeHAmBmm_1_2 [compartment_1_2]
   rate = k1_960 * S0YpPHAmBmm_1_2 - k2_960 * S0YpPeHAmBmm_1_2
   with k1_960 = 1.2e+06, k2_960 = 5e+08
961. R111_1_2: iS0YpPHAmBmm_1_2 [compartment_1_2] <=> iS0YpPeHAmBmm_1_2 [compartment_1_2]
   rate = k1_961 * iS0YpPHAmBmm_1_2 - k2_961 * iS0YpPeHAmBmm_1_2
   with k1_961 = 1.2e+06, k2_961 = 5e+08
962. R112_1_2: S1YPHAmBmm_1_2 [compartment_1_2] <=> S1YPeHAmBmm_1_2 [compartment_1_2]
   rate = k1_962 * S1YPHAmBmm_1_2 - k2_962 * S1YPeHAmBmm_1_2
   with k1_962 = 1.2e+06, k2_962 = 5e+08
963. R113_1_2: S1YpPHAmBmm_1_2 [compartment_1_2] <=> S1YpPeHAmBmm_1_2 [compartment_1_2]
   rate = k1_963 * S1YpPHAmBmm_1_2 - k2_963 * S1YpPeHAmBmm_1_2
   with k1_963 = 1.2e+06, k2_963 = 5e+08
964. R114_1_2: iS1YpPHAmBmm_1_2 [compartment_1_2] <=> iS1YpPeHAmBmm_1_2 [compartment_1_2]
   rate = k1_964 * iS1YpPHAmBmm_1_2 - k2_964 * iS1YpPeHAmBmm_1_2
   with k1_964 = 1.2e+06, k2_964 = 5e+08
965. R115_1_2: S2YPHAmBmm_1_2 [compartment_1_2] <=> S2YPeHAmBmm_1_2 [compartment_1_2]
   rate = k1_965 * S2YPHAmBmm_1_2 - k2_965 * S2YPeHAmBmm_1_2
   with k1_965 = 1.2e+06, k2_965 = 5e+08
966. R116_1_2: S2YpPHAmBmm_1_2 [compartment_1_2] <=> S2YpPeHAmBmm_1_2 [compartment_1_2]
   rate = k1_966 * S2YpPHAmBmm_1_2 - k2_966 * S2YpPeHAmBmm_1_2
   with k1_966 = 1.2e+06, k2_966 = 5e+08
967. R117_1_2: iS2YpPHAmBmm_1_2 [compartment_1_2] <=> iS2YpPeHAmBmm_1_2 [compartment_1_2]
   rate = k1_967 * iS2YpPHAmBmm_1_2 - k2_967 * iS2YpPeHAmBmm_1_2
   with k1_967 = 1.2e+06, k2_967 = 5e+08
968. R118_1_2: S3YPHAmBmm_1_2 [compartment_1_2] <=> S3YPeHAmBmm_1_2 [compartment_1_2]
   rate = k1_968 * S3YPHAmBmm_1_2 - k2_968 * S3YPeHAmBmm_1_2
   with k1_968 = 1.2e+06, k2_968 = 5e+08
969. R119_1_2: S3YpPHAmBmm_1_2 [compartment_1_2] <=> S3YpPeHAmBmm_1_2 [compartment_1_2]
   rate = k1_969 * S3YpPHAmBmm_1_2 - k2_969 * S3YpPeHAmBmm_1_2
   with k1_969 = 1.2e+06, k2_969 = 5e+08
970. R120_1_2: iS3YpPHAmBmm_1_2 [compartment_1_2] <=> iS3YpPeHAmBmm_1_2 [compartment_1_2]
   rate = k1_970 * iS3YpPHAmBmm_1_2 - k2_970 * iS3YpPeHAmBmm_1_2
   with k1_970 = 1.2e+06, k2_970 = 5e+08
971. R121_1_2: S0YPHmAmBmm_1_2 [compartment_1_2] <=> S0YPeHmAmBmm_1_2 [compartment_1_2]
   rate = k1_971 * S0YPHmAmBmm_1_2 - k2_971 * S0YPeHmAmBmm_1_2
   with k1_971 = 1.2e+06, k2_971 = 5e+08
972. R122_1_2: S0YpPHmAmBmm_1_2 [compartment_1_2] <=> S0YpPeHmAmBmm_1_2 [compartment_1_2]
   rate = k1_972 * S0YpPHmAmBmm_1_2 - k2_972 * S0YpPeHmAmBmm_1_2
   with k1_972 = 1.2e+06, k2_972 = 5e+08
973. R123_1_2: iS0YpPHmAmBmm_1_2 [compartment_1_2] <=> iS0YpPeHmAmBmm_1_2 [compartment_1_2]
   rate = k1_973 * iS0YpPHmAmBmm_1_2 - k2_973 * iS0YpPeHmAmBmm_1_2
   with k1_973 = 1.2e+06, k2_973 = 5e+08
974. R124_1_2: S1YPHmAmBmm_1_2 [compartment_1_2] <=> S1YPeHmAmBmm_1_2 [compartment_1_2]
   rate = k1_974 * S1YPHmAmBmm_1_2 - k2_974 * S1YPeHmAmBmm_1_2
   with k1_974 = 1.2e+06, k2_974 = 5e+08
975. R125_1_2: S1YpPHmAmBmm_1_2 [compartment_1_2] <=> S1YpPeHmAmBmm_1_2 [compartment_1_2]
   rate = k1_975 * S1YpPHmAmBmm_1_2 - k2_975 * S1YpPeHmAmBmm_1_2
   with k1_975 = 1.2e+06, k2_975 = 5e+08
976. R126_1_2: iS1YpPHmAmBmm_1_2 [compartment_1_2] <=> iS1YpPeHmAmBmm_1_2 [compartment_1_2]
   rate = k1_976 * iS1YpPHmAmBmm_1_2 - k2_976 * iS1YpPeHmAmBmm_1_2
   with k1_976 = 1.2e+06, k2_976 = 5e+08
977. R127_1_2: S2YPHmAmBmm_1_2 [compartment_1_2] <=> S2YPeHmAmBmm_1_2 [compartment_1_2]
   rate = k1_977 * S2YPHmAmBmm_1_2 - k2_977 * S2YPeHmAmBmm_1_2
   with k1_977 = 1.2e+06, k2_977 = 5e+08
978. R128_1_2: S2YpPHmAmBmm_1_2 [compartment_1_2] <=> S2YpPeHmAmBmm_1_2 [compartment_1_2]
   rate = k1_978 * S2YpPHmAmBmm_1_2 - k2_978 * S2YpPeHmAmBmm_1_2
   with k1_978 = 1.2e+06, k2_978 = 5e+08
979. R129_1_2: iS2YpPHmAmBmm_1_2 [compartment_1_2] <=> iS2YpPeHmAmBmm_1_2 [compartment_1_2]
   rate = k1_979 * iS2YpPHmAmBmm_1_2 - k2_979 * iS2YpPeHmAmBmm_1_2
   with k1_979 = 1.2e+06, k2_979 = 5e+08
980. R130_1_2: S3YPHmAmBmm_1_2 [compartment_1_2] <=> S3YPeHmAmBmm_1_2 [compartment_1_2]
   rate = k1_980 * S3YPHmAmBmm_1_2 - k2_980 * S3YPeHmAmBmm_1_2
   with k1_980 = 1.2e+06, k2_980 = 5e+08
981. R131_1_2: S3YpPHmAmBmm_1_2 [compartment_1_2] <=> S3YpPeHmAmBmm_1_2 [compartment_1_2]
   rate = k1_981 * S3YpPHmAmBmm_1_2 - k2_981 * S3YpPeHmAmBmm_1_2
   with k1_981 = 1.2e+06, k2_981 = 5e+08
982. R132_1_2: iS3YpPHmAmBmm_1_2 [compartment_1_2] <=> iS3YpPeHmAmBmm_1_2 [compartment_1_2]
   rate = k1_982 * iS3YpPHmAmBmm_1_2 - k2_982 * iS3YpPeHmAmBmm_1_2
   with k1_982 = 1.2e+06, k2_982 = 5e+08
983. R133_1_2: S0YPHABm_1_2 [compartment_1_2] <=> S0YPeHABm_1_2 [compartment_1_2]
   rate = k1_983 * S0YPHABm_1_2 - k2_983 * S0YPeHABm_1_2
   with k1_983 = 1.2e+06, k2_983 = 5e+08
984. R134_1_2: S0YpPHABm_1_2 [compartment_1_2] <=> S0YpPeHABm_1_2 [compartment_1_2]
   rate = k1_984 * S0YpPHABm_1_2 - k2_984 * S0YpPeHABm_1_2
   with k1_984 = 1.2e+06, k2_984 = 5e+08
985. R135_1_2: iS0YpPHABm_1_2 [compartment_1_2] <=> iS0YpPeHABm_1_2 [compartment_1_2]
   rate = k1_985 * iS0YpPHABm_1_2 - k2_985 * iS0YpPeHABm_1_2
   with k1_985 = 1.2e+06, k2_985 = 5e+08
986. R136_1_2: S1YPHABm_1_2 [compartment_1_2] <=> S1YPeHABm_1_2 [compartment_1_2]
   rate = k1_986 * S1YPHABm_1_2 - k2_986 * S1YPeHABm_1_2
   with k1_986 = 1.2e+06, k2_986 = 5e+08
987. R137_1_2: S1YpPHABm_1_2 [compartment_1_2] <=> S1YpPeHABm_1_2 [compartment_1_2]
   rate = k1_987 * S1YpPHABm_1_2 - k2_987 * S1YpPeHABm_1_2
   with k1_987 = 1.2e+06, k2_987 = 5e+08
988. R138_1_2: iS1YpPHABm_1_2 [compartment_1_2] <=> iS1YpPeHABm_1_2 [compartment_1_2]
   rate = k1_988 * iS1YpPHABm_1_2 - k2_988 * iS1YpPeHABm_1_2
   with k1_988 = 1.2e+06, k2_988 = 5e+08
989. R139_1_2: S2YPHABm_1_2 [compartment_1_2] <=> S2YPeHABm_1_2 [compartment_1_2]
   rate = k1_989 * S2YPHABm_1_2 - k2_989 * S2YPeHABm_1_2
   with k1_989 = 1.2e+06, k2_989 = 5e+08
990. R140_1_2: S2YpPHABm_1_2 [compartment_1_2] <=> S2YpPeHABm_1_2 [compartment_1_2]
   rate = k1_990 * S2YpPHABm_1_2 - k2_990 * S2YpPeHABm_1_2
   with k1_990 = 1.2e+06, k2_990 = 5e+08
991. R141_1_2: iS2YpPHABm_1_2 [compartment_1_2] <=> iS2YpPeHABm_1_2 [compartment_1_2]
   rate = k1_991 * iS2YpPHABm_1_2 - k2_991 * iS2YpPeHABm_1_2
   with k1_991 = 1.2e+06, k2_991 = 5e+08
992. R142_1_2: S3YPHABm_1_2 [compartment_1_2] <=> S3YPeHABm_1_2 [compartment_1_2]
   rate = k1_992 * S3YPHABm_1_2 - k2_992 * S3YPeHABm_1_2
   with k1_992 = 1.2e+06, k2_992 = 5e+08
993. R143_1_2: S3YpPHABm_1_2 [compartment_1_2] <=> S3YpPeHABm_1_2 [compartment_1_2]
   rate = k1_993 * S3YpPHABm_1_2 - k2_993 * S3YpPeHABm_1_2
   with k1_993 = 1.2e+06, k2_993 = 5e+08
994. R144_1_2: iS3YpPHABm_1_2 [compartment_1_2] <=> iS3YpPeHABm_1_2 [compartment_1_2]
   rate = k1_994 * iS3YpPHABm_1_2 - k2_994 * iS3YpPeHABm_1_2
   with k1_994 = 1.2e+06, k2_994 = 5e+08
995. R145_1_2: S0YPeHAB_1_2 [compartment_1_2] <=> S0YPpHmAB_1_2 [compartment_1_2]
   rate = k1_995 * S0YPeHAB_1_2 - k2_995 * S0YPpHmAB_1_2
   with k1_995 = 3e+09, k2_995 = 3e+08
996. R146_1_2: S0YpPeHAB_1_2 [compartment_1_2] <=> S0YpPpHmAB_1_2 [compartment_1_2]
   rate = k1_996 * S0YpPeHAB_1_2 - k2_996 * S0YpPpHmAB_1_2
   with k1_996 = 3e+09, k2_996 = 3e+08
997. R147_1_2: iS0YpPeHAB_1_2 [compartment_1_2] <=> iS0YpPpHmAB_1_2 [compartment_1_2]
   rate = k1_997 * iS0YpPeHAB_1_2 - k2_997 * iS0YpPpHmAB_1_2
   with k1_997 = 3e+09, k2_997 = 3e+08
998. R148_1_2: S1YPeHAB_1_2 [compartment_1_2] <=> S1YPpHmAB_1_2 [compartment_1_2]
   rate = k1_998 * S1YPeHAB_1_2 - k2_998 * S1YPpHmAB_1_2
   with k1_998 = 3e+09, k2_998 = 3e+08
999. R149_1_2: S1YpPeHAB_1_2 [compartment_1_2] <=> S1YpPpHmAB_1_2 [compartment_1_2]
   rate = k1_999 * S1YpPeHAB_1_2 - k2_999 * S1YpPpHmAB_1_2
   with k1_999 = 3e+09, k2_999 = 3e+08
1000. R150_1_2: iS1YpPeHAB_1_2 [compartment_1_2] <=> iS1YpPpHmAB_1_2 [compartment_1_2]
   rate = k1_1000 * iS1YpPeHAB_1_2 - k2_1000 * iS1YpPpHmAB_1_2
   with k1_1000 = 3e+09, k2_1000 = 3e+08
1001. R151_1_2: S2YPeHAB_1_2 [compartment_1_2] <=> S2YPpHmAB_1_2 [compartment_1_2]
   rate = k1_1001 * S2YPeHAB_1_2 - k2_1001 * S2YPpHmAB_1_2
   with k1_1001 = 3e+09, k2_1001 = 3e+08